Pathway figure: Helicobacter pylori: gastric cancer and beyond
Paper: Helicobacter pylori: gastric cancer and beyond. D. Brent Polk, et al. Nat Rev Cancer. ;10(6):403-414. PMC2957472, F3
Automatic matches of the figure's words to Homo sapiens gene names (unchecked): LRP5, LRP6, CDH1, CTNNB1, GSK3B, APC

Caption: a | Membrane-bound β-catenin links cadherin receptors to the actin cytoskeleton, and in non-transformed epithelial cells β-catenin is primarily localized to E-cadherin complexes. Cytoplasmic β-catenin is a downstream component of the Wnt pathway; in the absence of Wnt (upper panel), cytosolic β-catenin remains bound within a multi-protein inhibitory complex comprised of glycogen synthase kinase-3β (GSK3β), the adenomatous polyposis coli (APC) tumour suppressor protein and axin. Under unstimulated conditions, β-catenin is constitutively phosphorylated (P) by GSK3β, ubiquitylated and degraded. Binding of Wnt to its receptor, Frizzled (FRZ; lower panel), activates dishevelled (DSH) and Wnt co-receptors, low density lipoprotein receptor-related protein 5 (LRP5) and LRP6, which then interact with axin and other members of the inhibitory complex, leading to the inhibition of the kinase activity of GSK3β. These events inhibit the degradation of β-catenin, leading to its nuclear accumulation and formation of heterodimers with the transcription factor lymphocyte enhancer factor/T cell factor (LEF/TCF), resulting in the transcriptional activation of target genes that influence carcinogenesis. b | Injection of CagA results in the dispersal of β-catenin from β-catenin–E-cadherin complexes at the cell membrane, allowing β-catenin to accumulate in the cytosol and nucleus. CagA, potentially by binding MET or other H. pylori constituents such as OipA, VacA and peptidoglycan (PGN) as well as tumour necrosis factor-α (TNFα), which is produced by infiltrating macrophages, can activate PI3K, leading to the phosphorylation and inactivation of GSK3β. This liberates β-catenin to translocate to the nucleus and upregulate genes, leading to increased proliferation and aberrant differentiation; TNFR, TNF receptor.
